Organism: Lactobacillus reuteri JCM 1112
Source: RegPrecise 3
Regulator type: Transcription factor
Size: 53 genes in 29 operons
Method: comparative genomics reconstruction; positions are relative to the first gene's start codon

Regulated operons:
Operon rbsK-rbsD-rbsP
  Sites: TGAAAAGCGATTTCAA at -135 (score 4.4); TTGTAATCACTTTCAA at -76 (score 4.5)
  rbsK (LAR_0399): Ribokinase (EC 2.7.1.15)
  rbsD (LAR_0400): Ribose ABC transport system, high affinity permease RbsD (TC 3.A.1.2.1)
  rbsP (LAR_0401): Predicted ribose permease
Operon coaA
  Site: GAGTAACCGTTTTCAT at -44 (score 4.6)
  coaA (LAR_1512): Pantothenate kinase (EC 2.7.1.33)
Operon agl3
  Site: ACGAAAACGTTTACAT at -66 (score 4.5)
  agl3 (LAR_0972): Alpha-glucosidase (EC 3.2.1.20)
Operon nplT-melB2
  Site: ATGTAATCGTTTACAT at -130 (score 4.9)
  nplT (LAR_0078): Neopullulanase (EC 3.2.1.135)
  melB2 (LAR_0079): Sugar transport protein
Operon araE-araB-araD-araA
  Site: ATGAAAGCGCGTTCAT at -63 (score 4.7)
  araE (LAR_0467): Arabinose-proton symporter
  araB (LAR_0468): Ribulokinase (EC 2.7.1.16)
  araD (LAR_0469): L-ribulose-5-phosphate 4-epimerase (EC 5.1.3.4)
  araA (LAR_0470): L-arabinose isomerase (EC 5.3.1.4)
Operon malT2-nplT
  Sites: GTGCAAGCGGTTGCAA at -89 (score 4.2); ATGTAAGCGTAATCAT at -52 (score 4.6)
  malT2 (LAR_1508): Predicted maltose/maltodextrin permease
  nplT (LAR_1507): Neopullulanase (EC 3.2.1.135)
Operon ndk
  Site: CTAAAAACGCTTTCAA at -74 (score 4.6)
  ndk (LAR_0192): Nucleoside diphosphate kinase (EC 2.7.4.6)
Operon lrgA-lrgB
  Site: GTGAAAACGAATACAA at -101 (score 4.4)
  lrgA (LAR_0851): Antiholin-like protein LrgA
  lrgB (LAR_0852): LrgA-associated membrane protein LrgB
Operon galM
  Site: GTAAAAGCGCTTACTT at -33 (score 4.4)
  galM (LAR_1448): Aldose 1-epimerase (EC 5.1.3.3); Galactose mutarotase and related enzymes
Operon lulA-lulC-lulB
  Site: ATTAAATCGTTTTCAA at -115 (score 4.6)
  lulA (LAR_0364): Lactate utilization protein A
  lulC (LAR_0363): Lactate utilization protein C
  lulB (LAR_0362): Lactate utilization protein B
Operon pyk
  Site: ATGATAGCGCTTTTTT at -139 (score 4.4)
  pyk (LAR_0722): Pyruvate kinase (EC 2.7.1.40)
Operon dhaT
  Site: ATGGAATCGTATTCAA at -39 (score 4.4)
  dhaT (LAR_0029): 1,3-propanediol dehydrogenase (EC 1.1.1.202)
Operon lacS-lacZ
  Site: TTGTAAGCGATTACAG at -42 (score 4.7)
  lacS (LAR_1033): Lactose and galactose permease, GPH translocator family
  lacZ (LAR_1032): Beta-galactosidase (EC 3.2.1.23)
Operon adhE
  Site: TTGTAAGCGAATTCAT at -132 (score 4.8)
  adhE (LAR_0310): Alcohol dehydrogenase (EC 1.1.1.1); Acetaldehyde dehydrogenase (EC 1.2.1.10)
Operon gabD
  Sites: ATAAAAGGGCTTTTAT at -132 (score 4.1); ATGTAAGCGTTTATTT at -30 (score 4.6)
  gabD (LAR_0033): Succinate-semialdehyde dehydrogenase [NAD] (EC 1.2.1.24); Succinate-semialdehyde dehydrogenase [NADP+] (EC 1.2.1.16)
Operon ptsH-ptsI
  Site: TATTTAACGCTTACAA at -102 (score 4)
  ptsH (LAR_1256): Phosphotransferase system, HPr-related protein
  ptsI (LAR_1255): Phosphoenolpyruvate-protein kinase, PTS system component (EC 2.7.3.9)
Operon pdhA-pdhB-pdhC-pdhD
  Sites: ATGAAAGCGCTTGTAT at -90 (score 4.7); AAGCAATCGCTTACAT at -40 (score 4.3)
  pdhA (LAR_0608): Dihydrolipoamide dehydrogenase complex (EC 1.8.1.4), E1 component alpha-subunit
  pdhB (LAR_0609): Dihydrolipoamide dehydrogenase complex (EC 1.8.1.4), E1 component beta-subunit
  pdhC (LAR_0610): Dihydrolipoamide dehydrogenase complex (EC 1.8.1.4), E2 component
  pdhD (LAR_0611): Dihydrolipoamide dehydrogenase complex (EC 1.8.1.4), E3 component
Operon lplA1
  Site: TTGCAAACGCTTACTA at -104 (score 4.7)
  lplA1 (LAR_1565): Lipoate-protein ligase A
Operon lacL-lacM
  Site: ATGAAAGCGCTATACT at -53 (score 4.4)
  lacL (LAR_0276): Beta-galactosidase large subunit (EC 3.2.1.23)
  lacM (LAR_0277): Beta-galactosidase small subunit (EC 3.2.1.23)
Operon arcD-arcT
  Site: TTGAAGCCGCTTTCAA at -65 (score 4.6)
  arcD (LAR_1455): Arginine/ornithine antiporter
  arcT (LAR_1454): Xaa-His dipeptidase (EC 3.4.13.3)
Operon lp_0827
  Site: ATGGAAACGCTATCAT at -149 (score 4.8)
  lp_0827 (LAR_0406): Conserved hypothetical protein
Operon malR3
  Site: TTGAAAACGTTTACAA at -74 (score 5.3)
  malR3 (LAR_0083): Predicted maltose/maltodextrin utilization transcriptional regulator MalR3, LacI family
Operon galK-galT-galR
  Sites: GTGTAATCGTTTTCTT at -125 (score 4.5); TTGTAAGCGCTTATTG at -93 (score 4.4)
  galK (LAR_1662): Galactokinase (EC 2.7.1.6)
  galT (LAR_1661): Galactose-1-phosphate uridylyltransferase (EC 2.7.7.10)
  galR (LAR_1660): Galactose utilization transcriptional regulator GalR, LacI family
Operon pgi
  Site: TTGAAACCGACTTCAT at -69 (score 4.4)
  pgi (LAR_0415): Glucose-6-phosphate isomerase (EC 5.3.1.9)
Operon glpF2
  Site: TAGAAAACGCATACAA at -50 (score 4.7)
  glpF2 (LAR_1640): Glycerol uptake facilitator protein
Operon LAR_0419-LAR_0420
  Site: TTGTTTCCGCTTACAT at -144 (score 4.2)
  LAR_0419: Ornithine carbamoyltransferase (EC 2.1.3.3)
  LAR_0420: Carbamate kinase (EC 2.7.2.2)
Operon arcA-argR-arcD
  Site: TTGACAACGTTTACAT at -72 (score 4.7)
  arcA (LAR_0435): Arginine deiminase (EC 3.5.3.6)
  argR (LAR_0436): Arginine metabolism regulator ArgR
  arcD (LAR_0437): Arginine/ornithine antiporter ArcD
Operon scrT-scrP
  Sites: AAAATAGCGTTATCAT at -190 (score 4); ATGTAATGGATTACAA at -133 (score 4)
  scrT (LAR_1453): Predicted sucrose permease
  scrP (LAR_1452): Sucrose phosphorylase (EC 2.4.1.7)
Operon rbsK-rbsD
  Sites: TGAAAAGCGATTTCAA at -135 (score 4.4); TTGTAATCACTTTCAA at -76 (score 4.5)
  rbsK (LAR_0399): Ribokinase (EC 2.7.1.15)
  rbsD (LAR_0400): Ribose ABC transport system, high affinity permease RbsD (TC 3.A.1.2.1)

Regulon: CcpA regulon
Biological process: Carbon catabolism
Effector: HPr, phosphocarrier protein; Fructose-1,6-bisphosphate
Regulator family: LacI
Regulator locus tag: LAR_0536
Regulog: CcpA - Lactobacillaceae
